2210409D07Rik (MGI:MGI:1917407)
GO-CAM causal activity model. Organism: Mus musculus.

Annotated activities:
- 2210409D07Rik has no recorded molecular function [GO_REF:0000015]
- 2210409D07Rik acts causally upstream of or within response to wounding [PMID 24917243]
Other statements:
- 2210409D07Rik has no recorded location [GO_REF:0000015]